Organism: Shewanella sp. (strain W3-18-1)

Sub-pathway: L-serine from 3-phospho-D-glycerate
Step 2 of 3: Phosphoserine aminotransferase, gene serC (Sputw3181_1943), UniProt A1RJD3, EC 2.6.1.52
  O-phospho-L-serine + 2-oxoglutarate = 3-phosphooxypyruvate + L-glutamate [RHEA:14329]
  4-(phosphooxy)-L-threonine + 2-oxoglutarate = (R)-3-hydroxy-2-oxo-4-phosphooxybutanoate + L-glutamate [RHEA:16573]
  Cofactors: pyridoxal 5'-phosphate
  Location: Cytoplasm
  Function: Catalyzes the reversible conversion of 3-phosphohydroxypyruvate to phosphoserine and of 3-hydroxy-2-oxo-4-phosphonooxybutanoate to phosphohydroxythreonine.
  Evidence for the pathway: by sequence model

Pathway: L-serine biosynthesis (amino-acid biosynthesis) in Shewanella sp. (strain W3-18-1).
